Class: G protein-coupled receptor

Members:
CT receptor: CALCR (calcitonin receptor)
AMY1 receptor, subunit RAMP1|CT receptor
AMY2 receptor, subunit RAMP2|CT receptor
AMY3 receptor, subunit RAMP3|CT receptor
calcitonin receptor-like receptor: CALCRL (calcitonin receptor like receptor)
CGRP receptor, subunit RAMP1|calcitonin receptor-like receptor
AM1 receptor, subunit RAMP2|calcitonin receptor-like receptor
AM2 receptor, subunit RAMP3|calcitonin receptor-like receptor

Target family: Calcitonin receptors